(-)-Cyatha-3,12-diene
KEGG compound C22612
Also called: (3aS,5aS,10aS)-3a,5a,8-Trimethyl-1-(propan-2-yl)-2,3,4,5,6,9,10,10a-octahydrocyclohepta[e]indene

## Properties
  Formula: C20H32
  Exact mass: 272.2504
  Mol weight: 272.47

## Reactions
  Geranylgeranyl diphosphate <=> (-)-Cyatha-3,12-diene + Diphosphate (R13099, EC 4.2.3.206)

## Cross-references
  PubChem: 497619971
